Organism: Mus musculus
Source: TRRUST v2
Content: regulatory links found by sentence-based text mining and checked by hand

Targets, direction not stated (1):
- Per2 (period circadian clock 2): PMID 19129230

Transcription factor: Cry1 (cryptochrome circadian regulator 1)
